Relations of Homo sapiens DPYSL2 in HumanCyc, through Pathway Commons
Pathway Commons derived these pairs by rule from the database's reactions. Any PMIDs belong to those reactions, and may not test the pair.

DPYSL2 controls consumption of hydantoin.
DPYSL2 controls production of N-carbamoylglycine.